A KEGG ortholog group

## Pathways
* Calcium signaling pathway (map04020)
* Platelet activation (map04611)

## Diseases
* Combined immunodeficiency (H00093)
* Tubular aggregate myopathy (H02258)
* Stormorken syndrome (H02259)

## Functional classification
* KEGG Orthology (KO) > Brite Hierarchies > Protein families: genetic information processing > Membrane trafficking
* KEGG Orthology (KO) > Brite Hierarchies > Protein families: signaling and cellular processes > Transporters
* Membrane trafficking > Exocytosis > Others > ER-PM contacts associated proteins
* Transporters > Other transporters > Pores ion channels

The ortholog described above: stromal interaction molecule 1
KEGG ortholog K16059
Symbol: STIM1

## Genes in model organisms
* Homo sapiens (human): STIM2, STIM1
* Mus musculus (house mouse): Stim1
* Drosophila melanogaster (fruit fly): Stim
* Caenorhabditis elegans (nematode): stim-1
* Rattus norvegicus (rat): Stim1
* Danio rerio (zebrafish): stim1b, stim1a

## Cross-references
* GO: 0015279
* TC: 1.A.52.1.1 1.A.52.1.4

## References
* Williams RT et al. Identification and characterization of the STIM (stromal interaction molecule) gene family: coding for a novel class of transmembrane proteins. Biochem J 357:673-85 (2001) doi:10.1042/bj3570673
